IKZF1
Type: protein
Organism: Homo sapiens
Identifier: Q13422
Protein name: DNA-binding protein Ikaros

Targets:
- IKZF1 up-regulates the activity of Lymphopoiesis (phenotype) (indirect). PMID 25085254
- IKZF1 increases the expression of LNPEP by transcriptional regulation (indirect). PMID 15894523